A KEGG ortholog group

## Functional classification
- KEGG Orthology (KO) > Not Included in Pathway or Brite > Unclassified: metabolism > Enzymes with EC numbers
- Enzymes > 3. Hydrolases > 3.1  Acting on ester bonds > 3.1.4  Phosphoric-diester hydrolases > 3.1.4.43  this ortholog

Name of this ortholog: glycerophosphoinositol inositolphosphodiesterase
KEGG ortholog K01124
Symbol: GDPD2
EC: 3.1.4.43

## Genes in model organisms
- Homo sapiens (human): GDPD2
- Mus musculus (house mouse): Gdpd2
- Rattus norvegicus (rat): Gdpd2
- Danio rerio (zebrafish): gdpd2

## Cross-references
- GO: 0047394

## References
- Yanaka N et al. Novel membrane protein containing glycerophosphodiester phosphodiesterase motif is transiently expressed during osteoblast differentiation. J Biol Chem 278:43595-602 (2003) doi:10.1074/jbc.M302867200
